Reaction: H2O + Hydroxyphenylhydantoin <-> N-Carbamoyl-D-hydroxyphenylglycine (SABIO-RK)

Escherichia coli: In cyclic amides (EC 3.5.2).
  - H2O + Hydroxyphenylhydantoin => N-Carbamoyl-D-hydroxyphenylglycine; recombinant; pH 8, 40 °C; Km(Hydroxyphenylhydantoin) 0.0328 M, Vmax 0.00021 mol s^-1 g^-1, concentration(Hydroxyphenylhydantoin) 0 to 0.01 M, concentration(unknown compound) 0.01 mg/ml